USP47: pathway-derived functional interactions
Reactome functional interaction network. Organism: Homo sapiens.

- USP47 is functionally linked, without direction, to [same complex] POLB.